7,8-dihydroneopterin triphosphate biosynthesis in Pseudoalteromonas atlantica (strain T6c / ATCC BAA-1087)

Class: Cofactor biosynthesis

Sub-pathway: 7,8-dihydroneopterin triphosphate from GTP
Step 1 of 1: GTP cyclohydrolase 1, gene folE (Patl_0548), UniProt Q15YG1, EC 3.5.4.16
  GTP + H2O = 7,8-dihydroneopterin 3'-triphosphate + formate + H(+) [RHEA:17473]
  Evidence for the pathway: by sequence model
Step 1 of 1: GTP cyclohydrolase FolE2, gene folE2 (Patl_0301), UniProt Q15Z55, EC 3.5.4.16
  GTP + H2O = 7,8-dihydroneopterin 3'-triphosphate + formate + H(+) [RHEA:17473]
  Function: Converts GTP to 7,8-dihydroneopterin triphosphate.
  Evidence for the pathway: by sequence model
